Oligodendroglial GABAergic Signaling: More Than Inhibition!
Oligodendroglial GABAergic Signaling: More Than Inhibition!. Xianshu Bai, et al. Neurosci Bull. 2021 Jul;37(7):1039-1050. PMC8275815, F2

GABA receptor expression in neurons and OPCs. A Activation of ionotropic GABAA receptors induces Cl− influx to hyperpolarize neurons. The GABAB1 subunit confers ligand-binding, while the B2 subunit transduces the GABA signal into the cell. Activation of the neuronal GABAB receptor induces dissociation of Gα and Gβγ subunits. The Gα subunit inhibits adenylyl cyclase (AC), while Gβγ activates G protein-gated inwardly rectifying K+ channels and inhibits voltage-gated Ca2+ channels (VGCCs), thereby reducing neurotransmitter release. The regulation of VGCCs can occur pre- and postsynaptically. B Different from neurons, in OPCs, activation of GABAA receptors causes a Cl− efflux and depolarization based on the higher levels of cytosolic Cl−. GABAB receptors expressed in OPCs are thought to transduce signals via Gα with or without association of Gβγ; or via the Gqpathway linked to phospholipase C, further increasing intracellular Ca2+ release from the endoplasmic reticulum.
